Regulon: SufR regulon
Species: Corynebacterium urealyticum DSM 7109
Database: RegPrecise 3
Biological process: Iron-sulfur cluster biogenesis
Effector: Iron-sulfur cluster redox state
Regulator family: ArsR
Regulator locus tag: cur_1006
Regulog: SufR - Corynebacteriaceae
Regulator type: Transcription factor
Regulation mode: repressor
Size: 7 genes in 1 operons
Method: comparative genomics reconstruction; positions are relative to the first gene's start codon

Regulated operons:
- sufR-sufB-sufD-sufC-sufS-sufU-sufT. Site: TTAAGACACACTCTTGTTGTCTAA at -59 (score 7.3). Genes: sufR (cur_1006): Iron-sulfur cluster biogenesis transcriptional regulator SufR, ArsR family; sufB (cur_1007): Iron-sulfur cluster assembly protein SufB; sufD (cur_1008): Iron-sulfur cluster assembly protein SufD; sufC (cur_1009): Iron-sulfur cluster assembly ATPase protein SufC; sufS (cur_1010): Cysteine desulfurase (EC 2.8.1.7), SufS subfamily; sufU (cur_1011): Iron-sulfur cluster assembly scaffold protein; sufT (cur_1012): Predicted Fe-S cluster assembly protein.
